MNXR112380: 8'-apo-beta-carotenol:O2 oxidoreductase

Reaction: 14'-apo-beta-carotenal (MNXM3791) + (3E,5E)-7-hydroxy-6-methylhepta-3,5-dienal (MNXM4192) = 8'-apo-beta-carotenol (MNXM735241) + O2 (MNXM735438)
Mass and charge balanced.
EC numbers: 1.13.11.67 (8'-apo-beta-carotenoid 14',13'-cleaving dioxygenase); 1.13.12.12 (Transferred entry: 1.13.11.67)

The same reaction in each source database:
- KEGG R08889 (8'-apo-beta-carotenol:O2 oxidoreductase): 8'-apo-beta-Carotenol + Oxygen <=> 14'-apo-beta-Carotenal + 7-Hydroxy-6-methylhepta-3,5-dienal
- Rhea 26023: 8'-apo-beta-carotenol + O2 = 14'-apo-beta-carotenal + (3E,5E)-7-hydroxy-6-methylhepta-3,5-dienal
- ModelSEED rxn14139 (8'-apo-beta-Carotenol:O2 oxidoreductase; 8'-apo-beta-carotenol:O2 oxidoreductase; R08889; apo-beta-carotenoid-14',13'-dioxygenase): O2 + 8'-apo-beta-Carotenol = 14'-apo-beta-Carotenal + 7-Hydroxy-6-methylhepta-3,5-dienal
